Automatic matches of the figure's words to Homo sapiens gene names (unchecked): PIK3CA, PIK3CG, PIK3R3, PIK3R4, PIK3CB, PIK3CD, PIK3R5, PIK3R6, PTEN, AKT2, AKT3, AKT1

Caption: PTEN/PI3K/Akt pathway. pAkt plays an important role in cell survival. PTEN downregulates the PI3K/Akt signaling pathway, decreasing pAkt. PTEN is downregulated by both miR-17 and miR-19a, which are promoted by APC and IPC, respectively. PI3K is downregulated by miR-27a. APC, anesthetic preconditioning; IPC, ischemic preconditioning; pAkt, phosphorylated protein kinase B; PTEN, phosphatase and tensin homologue deleted from chromosome 10; PI3K, phosphoinositide 3-kinase.
Paper: Specific microRNAs are involved in the reno-protective effects of sevoflurane preconditioning and ischemic preconditioning against ischemia reperfusion injury in rats. Makiko Yamamoto, et al. Int J Mol Med. 2020 Apr;45(4):1141-1149. PMC7053861, F4
Pathway figure: PTEN/PI3K/Akt pathway
